B-cell lymphoma 6 protein
KEGG ortholog K15618
Symbol: BCL6

[Pathways]
* FoxO signaling pathway (map04068)
* Transcriptional misregulation in cancer (map05202)
* Chemical carcinogenesis - receptor activation (map05207)

[Diseases]
* Hairy cell leukemia (H00006)
* Diffuse large B-cell lymphoma, not otherwise specified (H02434)

[Functional classification]
* KEGG Orthology (KO) > Brite Hierarchies > Protein families: genetic information processing > Transcription factors
* Transcription factors > Eukaryotic type > Zinc finger > Cys2His2 BTB-ZF factors

[Genes in model organisms]
* Homo sapiens (human): BCL6
* Mus musculus (house mouse): Bcl6
* Rattus norvegicus (rat): Bcl6
* Danio rerio (zebrafish): bcl6ab, bcl6aa

[References]
* Miki T et al. Gene involved in the 3q27 translocation associated with B-cell lymphoma, BCL5, encodes a Kruppel-like zinc-finger protein. Blood 83:26-32 (1994) PMID:8274740
